# CREB3 (cAMP responsive element binding protein 3)

Organism: Homo sapiens
Source: OmniPath curated transcription factor targets

Targets, with the resources that list them (36):
- BCL2 (BCL2 apoptosis regulator): KEGG
- CPN1 (carboxypeptidase N subunit 1): KEGG
- JUN (Jun proto-oncogene, AP-1 transcription factor subunit): KEGG
- CDK1 (cyclin dependent kinase 1): KEGG
- ZNF516 (zinc finger protein 516): KEGG
- CDKN1A (cyclin dependent kinase inhibitor 1A): KEGG
- PDYN (prodynorphin): KEGG
- CRH (corticotropin releasing hormone): KEGG
- NCEH1 (neutral cholesterol ester hydrolase 1): KEGG
- SLC20A1 (solute carrier family 20 member 1): KEGG
- CYP11B2 (cytochrome P450 family 11 subfamily B member 2): KEGG, KEGG-MEDICUS
- INS (insulin): KEGG
- CPN2 (carboxypeptidase N subunit 2): KEGG
- CYP11B1 (cytochrome P450 family 11 subfamily B member 1): KEGG
- UCP1 (uncoupling protein 1): KEGG
- AQP2 (aquaporin 2): KEGG
- C1QL1 (complement C1q like 1): KEGG
- CCND1 (cyclin D1): KEGG-MEDICUS
- CXCR4 (C-X-C motif chemokine receptor 4): CollecTRI, DoRothEA, ExTRI, TRRUST; PMID 20473547
- VEGFD (vascular endothelial growth factor D): KEGG
- CYP17A1 (cytochrome P450 family 17 subfamily A member 1): KEGG
- MCL1 (MCL1 apoptosis regulator, BCL2 family member): KEGG
- LCT (lactase): KEGG
- EGR1 (early growth response 1): KEGG, KEGG-MEDICUS
- STAR (steroidogenic acute regulatory protein): KEGG
- SLC12A9 (solute carrier family 12 member 9): KEGG
- TG (thyroglobulin): KEGG
- FOSB (FosB proto-oncogene, AP-1 transcription factor subunit): KEGG
- CDKN2A (cyclin dependent kinase inhibitor 2A): CollecTRI, DoRothEA, HTRI, HTRIdb; PMID 19340300
- POMC (proopiomelanocortin): KEGG
- NPY (neuropeptide Y): KEGG
- ZNF225 (zinc finger protein 225): KEGG
- BDNF (brain derived neurotrophic factor): KEGG
- ARC (activity regulated cytoskeleton associated protein): KEGG
- POU1F1 (POU class 1 homeobox 1): KEGG, KEGG-MEDICUS
- FOS (Fos proto-oncogene, AP-1 transcription factor subunit): KEGG
